OptFlux repository model iTO977: Cytosolic fatty acid synthesis
Organism: Saccharomyces cerevisiae S288C
47 reactions and 6 genes.

1. malate synthase (DAL7_2)
   acetyl-CoA_C23H38N7O17P3S + glyoxylate_C2H2O3 → coenzyme A_C21H36N7O16P3S + malate_C4H6O5  (peroxisome)
   Genes: DAL7 [YIR031C] or MLS1 [YNL117W]

2. Lyso-phosphatidylcholine acyltransferase acyltransferase, yeast-specific (TAZ1)
   acyl CoAs + glycerophosphatidylcholine → coenzyme A_C21H36N7O16P3S + phosphatidylcholines_C10H19NO8PR2  (cytoplasm)
   Genes: TAZ1 [YPR140W]

3. [Acyl-carrier-protein] malonyltransferase (FAS1_1), EC 2.3.1.39
   acyl-carrier protein_HSR + malonyl-CoA_C24H38N7O19P3S ⇌ coenzyme A_C21H36N7O16P3S + malonyl-[acp]  (cytoplasm)
   Genes: FAS1 [YKL182W]

4. [Acyl-carrier-protein] acetyltransferase (FAS1_s), EC 2.3.1.38
   acyl-carrier protein_HSR + acetyl-CoA_C23H38N7O17P3S ⇌ acetyl-[acp] + coenzyme A_C21H36N7O16P3S  (cytoplasm)
   Genes: FAS1 [YKL182W]

5. 3-oxoacyl-[acyl-carrier-protein] synthase (FAS2_1_1), EC 2.3.1.41
   acetyl-[acp] + malonyl-[acp] → acyl-carrier protein_HSR + CO2_CO2 + acetoacetyl-[acp]  (cytoplasm)
   Genes: FAS2 [YPL231W]

6. Acetyl-CoA carboxylase (ACC1), EC 6.4.1.2
   acetyl-CoA_C23H38N7O17P3S + CO2_CO2 + ATP_C10H16N5O13P3 ⇌ malonyl-CoA_C24H38N7O19P3S + phosphate_H3O4P + ADP_C10H15N5O10P2  (cytoplasm)
   Genes: ACC1 [YNR016C]

7. 3-oxoacyl-[acyl-carrier-protein] reductase (FAS2_1_2), EC 1.1.1.100
   acetoacetyl-[acp] + NADPH_C21H30N7O17P3 ⇌ NADP(+)_C21H28N7O17P3 + (R)-3-hydroxybutanoyl-[acp]  (cytoplasm)
   Genes: FAS2 [YPL231W]

8. 3-hydroxyacyl-[acyl-carrier-protein] dehydrase (FAS1_1_1), EC 4.2.1.61
   (R)-3-hydroxybutanoyl-[acp] → trans-but-2-enoyl-[acp]  (cytoplasm)
   Genes: FAS1 [YKL182W]

9. Enoyl-[acyl-carrier-protein] reductase [NADH] (FAS1_1_2), EC 1.3.1.9
   trans-but-2-enoyl-[acp] + NADPH_C21H30N7O17P3 ⇌ NADP(+)_C21H28N7O17P3 + butyryl-[acp]  (cytoplasm)
   Genes: FAS1 [YKL182W]

10. 3-oxoacyl-[acyl-carrier-protein] reductase (FAS2_6_2), EC 1.1.1.100
   3-oxotetradecanoyl-[acp] + NADPH_C21H30N7O17P3 ⇌ (R)-3-hydroxytetradecanoyl-[acp] + NADP(+)_C21H28N7O17P3  (cytoplasm)
   Genes: FAS2 [YPL231W]

11. 3-hydroxyacyl-[acyl-carrier-protein] dehydrase (FAS1_6_1), EC 4.2.1.61
   (R)-3-hydroxytetradecanoyl-[acp] → trans-tetradec-2-enoyl-[acp]  (cytoplasm)
   Genes: FAS1 [YKL182W]

12. Enoyl-[acyl-carrier-protein] reductase [NADH] (FAS1_6_2), EC 1.3.1.9
   trans-tetradec-2-enoyl-[acp] + NADPH_C21H30N7O17P3 ⇌ NADP(+)_C21H28N7O17P3 + tetradecanoyl-[acp]  (cytoplasm)
   Genes: FAS1 [YKL182W]

13. 3-oxoacyl-[acyl-carrier-protein] reductase (FAS2_2_2), EC 1.1.1.100
   3-oxohexanoyl-[acp] + NADPH_C21H30N7O17P3 ⇌ (R)-3-hydroxyhexanoyl-[acp] + NADP(+)_C21H28N7O17P3  (cytoplasm)
   Genes: FAS2 [YPL231W]

14. 3-hydroxyacyl-[acyl-carrier-protein] dehydrase (FAS1_2_1), EC 4.2.1.61
   (R)-3-hydroxyhexanoyl-[acp] → trans-hex-2-enoyl-[acp]  (cytoplasm)
   Genes: FAS1 [YKL182W]

15. Enoyl-[acyl-carrier-protein] reductase [NADH] (FAS1_2_2), EC 1.3.1.9
   trans-hex-2-enoyl-[acp] + NADPH_C21H30N7O17P3 ⇌ NADP(+)_C21H28N7O17P3 + hexanoyl-[acp]  (cytoplasm)
   Genes: FAS1 [YKL182W]

16. Enoyl-[acyl-carrier-protein] reductase [NADH] (FAS1_3_2), EC 1.3.1.9
   trans-oct-2-enoyl-[acp] + NADPH_C21H30N7O17P3 ⇌ NADP(+)_C21H28N7O17P3 + octanoyl-[acp]  (cytoplasm)
   Genes: FAS1 [YKL182W]

17. 3-oxoacyl-[acyl-carrier-protein] reductase (FAS2_5_2), EC 1.1.1.100
   3-oxododecanoyl-[acp] + NADPH_C21H30N7O17P3 ⇌ (R)-3-hydroxydodecanoyl-[acp] + NADP(+)_C21H28N7O17P3  (cytoplasm)
   Genes: FAS2 [YPL231W]

18. 3-hydroxyacyl-[acyl-carrier-protein] dehydrase (FAS1_5_1), EC 4.2.1.61
   (R)-3-hydroxydodecanoyl-[acp] → trans-dodec-2-enoyl-[acp]  (cytoplasm)
   Genes: FAS1 [YKL182W]

19. Enoyl-[acyl-carrier-protein] reductase [NADH] (FAS1_5_2), EC 1.3.1.9
   trans-dodec-2-enoyl-[acp] + NADPH_C21H30N7O17P3 ⇌ NADP(+)_C21H28N7O17P3 + dodecanoyl-[acp]  (cytoplasm)
   Genes: FAS1 [YKL182W]

20. Enoyl-[acyl-carrier-protein] reductase [NADH] (FAS1_4_2), EC 1.3.1.9
   trans-dec-2-enoyl-[acp] + NADPH_C21H30N7O17P3 ⇌ NADP(+)_C21H28N7O17P3 + decanoyl-[acp]  (cytoplasm)
   Genes: FAS1 [YKL182W]

21. 3-oxoacyl-[acyl-carrier-protein] reductase (FAS2_4_2), EC 1.1.1.100
   3-oxodecanoyl-[acp] + NADPH_C21H30N7O17P3 ⇌ (R)-3-hydroxydecanoyl-[acp] + NADP(+)_C21H28N7O17P3  (cytoplasm)
   Genes: FAS2 [YPL231W]

22. 3-hydroxyacyl-[acyl-carrier-protein] dehydrase (FAS1_4_1), EC 4.2.1.61
   (R)-3-hydroxydecanoyl-[acp] → trans-dec-2-enoyl-[acp]  (cytoplasm)
   Genes: FAS1 [YKL182W]

23. Enoyl-[acyl-carrier-protein] reductase [NADH] (FAS1_8_2), EC 1.3.1.9
   trans-octadec-2-enoyl-[acp] + NADPH_C21H30N7O17P3 ⇌ NADP(+)_C21H28N7O17P3 + stearoyl-[acp]  (cytoplasm)
   Genes: FAS1 [YKL182W]

24. 3-oxoacyl-[acyl-carrier-protein] reductase (FAS2_8_2), EC 1.1.1.100
   3-oxostearoyl-[acp] + NADPH_C21H30N7O17P3 ⇌ 3-hydroxyoctadecanoyl-[acp] + NADP(+)_C21H28N7O17P3  (cytoplasm)
   Genes: FAS2 [YPL231W]

25. 3-hydroxyacyl-[acyl-carrier-protein] dehydrase (FAS1_8_1), EC 4.2.1.61
   3-hydroxyoctadecanoyl-[acp] → trans-octadec-2-enoyl-[acp]  (cytoplasm)
   Genes: FAS1 [YKL182W]

26. 3-oxoacyl-[acyl-carrier-protein] reductase (FAS2_3_2), EC 1.1.1.100
   NADPH_C21H30N7O17P3 + 3-oxooctanoyl-[acp] ⇌ (R)-3-hydroxyoctanoyl-[acp] + NADP(+)_C21H28N7O17P3  (cytoplasm)
   Genes: FAS2 [YPL231W]

27. 3-hydroxyacyl-[acyl-carrier-protein] dehydrase (FAS1_3_1), EC 4.2.1.61
   (R)-3-hydroxyoctanoyl-[acp] → trans-oct-2-enoyl-[acp]  (cytoplasm)
   Genes: FAS1 [YKL182W]

28. Enoyl-[acyl-carrier-protein] reductase [NADH] (FAS1_7_2), EC 1.3.1.9
   trans-hexadec-2-enoyl-[acp] + NADPH_C21H30N7O17P3 ⇌ NADP(+)_C21H28N7O17P3 + hexadecanoyl-[acp]  (cytoplasm)
   Genes: FAS1 [YKL182W]

29. 3-oxoacyl-[acyl-carrier-protein] reductase (FAS2_7_2), EC 1.1.1.100
   3-oxohexadecanoyl-[acp] + NADPH_C21H30N7O17P3 ⇌ (R)-3-hydroxypalmitoyl-[acp] + NADP(+)_C21H28N7O17P3  (cytoplasm)
   Genes: FAS2 [YPL231W]

30. 3-oxoacyl-[acyl-carrier-protein] synthase (FAS2_8_1), EC 2.3.1.41
   hexadecanoyl-[acp] + malonyl-[acp] → acyl-carrier protein_HSR + CO2_CO2 + 3-oxostearoyl-[acp]  (cytoplasm)
   Genes: FAS2 [YPL231W]

31. [Acyl-carrier-protein] acetyltransferase (FAS1_4_c), EC 2.3.1.38
   coenzyme A_C21H36N7O16P3S + decanoyl-[acp] ⇌ acyl-carrier protein_HSR + decanoyl-CoA_C31H54N7O17P3S  (cytoplasm)
   Genes: FAS1 [YKL182W]

32. [Acyl-carrier-protein] acetyltransferase (FAS1_5_c), EC 2.3.1.38
   coenzyme A_C21H36N7O16P3S + dodecanoyl-[acp] ⇌ acyl-carrier protein_HSR + lauroyl-CoA_C33H58N7O17P3S  (cytoplasm)
   Genes: FAS1 [YKL182W]

33. [Acyl-carrier-protein] acetyltransferase (FAS1_8_c), EC 2.3.1.38
   coenzyme A_C21H36N7O16P3S + stearoyl-[acp] ⇌ acyl-carrier protein_HSR + octadecanoyl-CoA_C39H70N7O17P3S  (cytoplasm)
   Genes: FAS1 [YKL182W]

34. [Acyl-carrier-protein] acetyltransferase (FAS1_6_c), EC 2.3.1.38
   coenzyme A_C21H36N7O16P3S + tetradecanoyl-[acp] ⇌ myristoyl-CoA_C35H62N7O17P3S + acyl-carrier protein_HSR  (cytoplasm)
   Genes: FAS1 [YKL182W]

35. [Acyl-carrier-protein] acetyltransferase (FAS1_7_c), EC 2.3.1.38
   coenzyme A_C21H36N7O16P3S + hexadecanoyl-[acp] ⇌ palmitoyl-CoA_C37H66N7O17P3S + acyl-carrier protein_HSR  (cytoplasm)
   Genes: FAS1 [YKL182W]

36. Acyl-[acyl-carrier-protein] hydrolase (FAS1_7_f), EC 3.1.2.14
   hexadecanoyl-[acp] → palmitic acid_C16H32O2 + acyl-carrier protein_HSR  (cytoplasm)
   Genes: FAS1 [YKL182W]

37. Acyl-[acyl-carrier-protein] hydrolase (FAS1_8_f), EC 3.1.2.14
   stearoyl-[acp] → acyl-carrier protein_HSR + stearic acid_C18H36O2  (cytoplasm)
   Genes: FAS1 [YKL182W]

38. 3-oxoacyl-[acyl-carrier-protein] synthase (FAS2_5_1), EC 2.3.1.41
   malonyl-[acp] + decanoyl-[acp] → acyl-carrier protein_HSR + CO2_CO2 + 3-oxododecanoyl-[acp]  (cytoplasm)
   Genes: FAS2 [YPL231W]

39. Acyl-[acyl-carrier-protein] hydrolase (FAS1_4_f), EC 3.1.2.14
   decanoyl-[acp] → acyl-carrier protein_HSR + decanoic acid_C10H20O2  (cytoplasm)
   Genes: FAS1 [YKL182W]

40. 3-oxoacyl-[acyl-carrier-protein] synthase (FAS2_6_1), EC 2.3.1.41
   dodecanoyl-[acp] + malonyl-[acp] → acyl-carrier protein_HSR + CO2_CO2 + 3-oxotetradecanoyl-[acp]  (cytoplasm)
   Genes: FAS2 [YPL231W]

41. Acyl-[acyl-carrier-protein] hydrolase (FAS1_5_f), EC 3.1.2.14
   dodecanoyl-[acp] → acyl-carrier protein_HSR + lauric acid_C12H24O2  (cytoplasm)
   Genes: FAS1 [YKL182W]

42. 3-oxoacyl-[acyl-carrier-protein] synthase (FAS2_4_1), EC 2.3.1.41
   octanoyl-[acp] + malonyl-[acp] → acyl-carrier protein_HSR + CO2_CO2 + 3-oxodecanoyl-[acp]  (cytoplasm)
   Genes: FAS2 [YPL231W]

43. 3-oxoacyl-[acyl-carrier-protein] synthase (FAS2_3_1), EC 2.3.1.41
   hexanoyl-[acp] + malonyl-[acp] → acyl-carrier protein_HSR + CO2_CO2 + 3-oxooctanoyl-[acp]  (cytoplasm)
   Genes: FAS2 [YPL231W]

44. Acyl-[acyl-carrier-protein] hydrolase (FAS1_6_f), EC 3.1.2.14
   tetradecanoyl-[acp] → acyl-carrier protein_HSR + myristic acid_C14H28O2  (cytoplasm)
   Genes: FAS1 [YKL182W]

45. 3-oxoacyl-[acyl-carrier-protein] synthase (FAS2_7_1), EC 2.3.1.41
   tetradecanoyl-[acp] + malonyl-[acp] → acyl-carrier protein_HSR + CO2_CO2 + 3-oxohexadecanoyl-[acp]  (cytoplasm)
   Genes: FAS2 [YPL231W]

46. 3-oxoacyl-[acyl-carrier-protein] synthase (FAS2_2_1), EC 2.3.1.41
   butyryl-[acp] + malonyl-[acp] → acyl-carrier protein_HSR + CO2_CO2 + 3-oxohexanoyl-[acp]  (cytoplasm)
   Genes: FAS2 [YPL231W]

47. 3-hydroxyacyl-[acyl-carrier-protein] dehydrase (FAS1_7_1), EC 4.2.1.61
   R-3-hydroxylhe 3-Keto-C22-CoA + NADPH_C21H30N7O17P3 → 3-hydroxy-C22-CoA + NADP(+)_C21H28N7O17P3  (cytoplasm)
   Genes: FAS1 [YKL182W]